Qingdai compound
Rattus norvegicus, Comparative Toxicogenomics Database, MeSH C530990

Interactions in context:
- AHR gene mutant form results in decreased susceptibility to Qingdai compound (PMID 33836606)

Effects on cell and tissue processes:
- Qingdai compound inhibits the reaction [[IL1B protein results in increased nitric oxide production involved in inflammatory response] which results in increased chemical synthesis of Nitric Oxide], in Hepatocytes, Cells, Cultured (PMID 32033881)
- [Qingdai compound results in increased abundance of Indigo Carmine] inhibits the reaction [[IL1B protein results in increased nitric oxide production involved in inflammatory response] which results in increased chemical synthesis of Nitric Oxide], in Hepatocytes, Cells, Cultured (PMID 32033881)
- [Qingdai compound results in increased abundance of tryptanthrine] inhibits the reaction [[IL1B protein results in increased nitric oxide production involved in inflammatory response] which results in increased chemical synthesis of Nitric Oxide], in Hepatocytes, Cells, Cultured (PMID 32033881)
- Qingdai compound inhibits the reaction [[IL1B protein results in increased positive regulation of nitric oxide biosynthetic process] which results in increased chemical synthesis of Nitric Oxide], in Hepatocytes, Cells, Cultured (PMID 32033881)
- [Qingdai compound results in increased abundance of Indigo Carmine] inhibits the reaction [[IL1B protein results in increased positive regulation of nitric oxide biosynthetic process] which results in increased chemical synthesis of Nitric Oxide], in Hepatocytes, Cells, Cultured (PMID 32033881)
- [Qingdai compound results in increased abundance of tryptanthrine] inhibits the reaction [[IL1B protein results in increased positive regulation of nitric oxide biosynthetic process] which results in increased chemical synthesis of Nitric Oxide], in Hepatocytes, Cells, Cultured (PMID 32033881)
- AHR gene mutant form inhibits the reaction [[Qingdai compound co-treated with Oxygen deficiency] affects regulation of blood pressure], in Heart Ventricles (PMID 33836606)
- [Qingdai compound co-treated with Oxygen deficiency] affects regulation of blood pressure, in Heart Ventricles (PMID 33836606)
